Candidate Homo sapiens genes, from OCR of the figure and alias matching: NLRP3, TRADD, TRAF3, FADD, TANK, IRF3, IRF7, IL1B

Caption: Left half, signaling via IPS-1 following dsRNA/ssRNA recognition by RIG-I and MDA5. IPS-1 serves as a platform to coordinate the activation of two of the signaling pathways also utilized by the TLRs (cf. ), that is, the activation of RIP1 for NF-κB nuclear translocation and the activation of IKKs for IRF3 phosphorylation and translocation, leading to the expression of proinflammatory cytokines and IFN-β, respectively. Right half, formation of inflammasomes by NLRP3. Inactive NLRP3 oligomerizes upon stimulation by an unknown mechanism. ASC becomes associated with the complex. This leads to the recruitment of procaspase-1, which dimerizes and autoactivates by proteolytic cleavage, generating active caspase-1. Caspase-1 mediates the activation of IL-18 and IL-1β from inactive pro-IL-18 and pro-IL-1β, respectively. (…), the continuation of this pathway is outlined in .
Paper: Sensing of RNA Viruses: a Review of Innate Immune Receptors Involved in Recognizing RNA Virus Invasion. Søren Jensen, et al. J Virol. 2012 Mar;86(6):2900-2910. PMC3302314, F2
Pathway figure: Left half, signaling via IPS-1 following dsRNA/ssRNA recognition by RIG-I and MDA5
